MNXR169771: reaction in the MetaNetX namespace

Reaction: reduced [NADPH--hemoprotein reductase] + O2 + 2-methylpropanenitrile = oxidized [NADPH--hemoprotein reductase] + 2-hydroxy-2-methylpropanenitrile + H2O
Not balanced or not checked.

The same reaction in each source database:
- Rhea 51964: 2-methylpropanenitrile + reduced [NADPH--hemoprotein reductase] + O2 = 2-hydroxy-2-methylpropanenitrile + oxidized [NADPH--hemoprotein reductase] + H2O + H(+)
